Equation: ajmaline + S-adenosyl-L-methionine = 4-methylajmaline + S-adenosyl-L-homocysteine + H(+)
Left side:
- ajmaline [ajmalinium]: CHEBI:58567; formula C20H27N2O2, charge 1; SMILES CC[C@H]1[C@@H]2C[C@H]3[C@@H]4N(C)c5ccccc5[C@]45C[C@@H](C2[C@H]5O)[NH+]3[C@@H]1O
- S-adenosyl-L-methionine [S-adenosyl-L-methionine zwitterion]: CHEBI:59789; formula C15H23N6O5S, charge 1; SMILES C[S+](CC[C@H]([NH3+])C(=O)[O-])C[C@H]1O[C@@H](n2cnc3c(N)ncnc32)[C@H](O)[C@@H]1O
Right side:
- 4-methylajmaline: CHEBI:230509; formula C21H29N2O2, charge 1; SMILES CC[C@H]1[C@@H]2C[C@H]3[C@@H]4N(C)c5ccccc5[C@]45C[C@@H](C2[C@H]5O)[N+]3(C)[C@@H]1O
- S-adenosyl-L-homocysteine [S-adenosyl-L-homocysteine zwitterion]: CHEBI:57856; formula C14H20N6O5S, charge 0; SMILES Nc1ncnc2c1ncn2[C@@H]1O[C@H](CSCC[C@H]([NH3+])C(=O)[O-])[C@@H](O)[C@H]1O
- H(+) [hydron]: CHEBI:15378; formula H, charge 1; SMILES [H+]
Reaction SMILES (left to right): [H][C@@]12N(C)C3=C(C=CC=C3)[C@]13C[C@H]1C([C@H]4C[C@]2([H])[NH+]1[C@H](O)[C@H]4CC)[C@H]3O.C[S+](CC[C@H]([NH3+])C(=O)[O-])C[C@H]1O[C@@H](N2C=NC3=C2N=CN=C3N)[C@H](O)[C@@H]1O>>[H][C@@]12N(C)C3=C(C=CC=C3)[C@]13C[C@H]1C([C@H]4C[C@]2([H])[N+]1(C)[C@H](O)[C@H]4CC)[C@H]3O.NC1=NC=NC2=C1N=CN2[C@@H]1O[C@H](CSCC[C@H]([NH3+])C(=O)[O-])[C@@H](O)[C@H]1O.[H+]
Status: approved, chemically balanced.

Enzymes curated in Swiss-Prot (1 proteins, 1 organisms):
- Rauvolfia serpentina (Serpentine wood) (Ophioxylon serpentinum): ANMT (A0A075D654; physiological direction left-to-right; experimental; PMID:27122470)

Literature: PMID:27122470

Enzyme classification: EC 2.1.1.393, ajmaline N-methyltransferase
Cross-references: MetaCyc RXN-8221
Rhea entry RHEA:79631.
